Ceftriaxone (INN)
KEGG drug D07659

Properties
* Formula: C18H18N8O7S3
* Exact mass: 554.0461
* Mol weight: 554.59

Efficacy
* Antibacterial, Cell wall biosynthesis inhibitor

Targets
* penicillin binding protein

Pathways of the targets
* Peptidoglycan biosynthesis (ko00550)

Class
* Antibacterial
* DG01710  beta-Lactam antibiotic
* DG01714  Cephalosporin skeleton group
* DG01488  Cephem
* DG01776  Third-generation cephalosporin
* DG01804  Oxyimino beta-lactam

Classification
* Anatomical Therapeutic Chemical (ATC) classification > J ANTIINFECTIVES FOR SYSTEMIC USE > J01 ANTIBACTERIALS FOR SYSTEMIC USE > J01D OTHER BETA-LACTAM ANTIBACTERIALS > J01DD Third-generation cephalosporins > J01DD04 Ceftriaxone
* Drug groups > Antibacterial > DG01710  beta-Lactam antibiotic > DG01714  Cephalosporin skeleton group > DG01488  Cephem > DG00573  Ceftriaxone
* Drug groups > Antibacterial > DG01776  Third-generation cephalosporin > DG00573  Ceftriaxone
* Drug groups > Antibacterial > DG01804  Oxyimino beta-lactam > DG00573  Ceftriaxone
* Antimicrobials > Antibacterials > Cell wall biosynthesis inhibitor, beta-lactam > Third-generation cephalosporin

Comment
* Same as: C06683
* ATC code: J01DD04
* Chemical structure group: DG00573
* Product (DG00573): D00924<JP/US>

Cross-references
* CAS: 73384-59-5
* PubChem: 51091963
* LigandBox: D07659
* NIKKAJI: J11.973C
